MNXR202674: reaction in the MetaNetX namespace

Reaction: 3-phenylpropanal + hydrogen cyanide = (2S)-2-hydroxy-4-phenylbutanenitrile
Mass and charge balanced.
Compounds:
- 3-phenylpropanal (MNXM117611; chebi:39940), C9H10O, charge 0, SMILES O=CCCC1=CC=CC=C1
- hydrogen cyanide (MNXM727657; chebi:18407), CHN, charge 0, SMILES [H]C#N
- (2S)-2-hydroxy-4-phenylbutanenitrile (MNXM1379819; chebi:197324), C10H11NO, charge 0, SMILES N#C[C@@H](O)CCC1=CC=CC=C1

The same reaction in each source database:
- Rhea 77503: 3-phenylpropanal + hydrogen cyanide = (2S)-2-hydroxy-4-phenylbutanenitrile
